4'-hydroxytolbutamide
Mus musculus, Comparative Toxicogenomics Database, MeSH C516573

Interactions in context:
- [CYP2C23 protein results in increased metabolism of Tolbutamide] which results in increased chemical synthesis of 4'-hydroxytolbutamide (PMID 30503582)
- [CYP2C39 protein results in increased metabolism of Tolbutamide] which results in increased chemical synthesis of 4'-hydroxytolbutamide (PMID 30503582)
- [CYP2C40 protein results in increased metabolism of Tolbutamide] which results in increased chemical synthesis of 4'-hydroxytolbutamide (PMID 30503582)
- [CYP2C50 protein results in increased metabolism of Tolbutamide] which results in increased chemical synthesis of 4'-hydroxytolbutamide (PMID 30503582)
- [CYP2C54 protein results in increased metabolism of Tolbutamide] which results in increased chemical synthesis of 4'-hydroxytolbutamide (PMID 30503582)
- [CYP2C55 protein results in increased metabolism of Tolbutamide] which results in increased chemical synthesis of 4'-hydroxytolbutamide (PMID 30503582)
- [CYP2C65 protein results in increased metabolism of Tolbutamide] which results in increased chemical synthesis of 4'-hydroxytolbutamide (PMID 30503582)
- [CYP2C66 protein results in increased metabolism of Tolbutamide] which results in increased chemical synthesis of 4'-hydroxytolbutamide (PMID 30503582)
- [CYP2C67 protein results in increased metabolism of Tolbutamide] which results in increased chemical synthesis of 4'-hydroxytolbutamide (PMID 30503582)
- [CYP2C68 protein results in increased metabolism of Tolbutamide] which results in increased chemical synthesis of 4'-hydroxytolbutamide (PMID 30503582)
- [CYP2C69 protein results in increased metabolism of Tolbutamide] which results in increased chemical synthesis of 4'-hydroxytolbutamide (PMID 30503582)
- [CYP2C70 protein results in increased metabolism of Tolbutamide] which results in increased chemical synthesis of 4'-hydroxytolbutamide (PMID 30503582)
